hsa-miR-6807-3p
Homo sapiens, miRTarBase

Content: experimentally tested microRNA to target interactions; genes are those of the organism named

Weak evidence from HITS-CLIP, PMID 19536157 (7):
- LSG1 (large 60S subunit nuclear export GTPase 1)
- ZNF490 (zinc finger protein 490)
- HINFP (histone H4 transcription factor)
- INSYN2B (inhibitory synaptic factor family member 2B)
- SLC4A2 (solute carrier family 4 member 2)
- ELF5 (E74 like ETS transcription factor 5)
- WDR82P1 (WD repeat domain 82 pseudogene 1)

Weak evidence from HITS-CLIP, PMID 23313552 (5):
- BTG1 (BTG anti-proliferation factor 1)
- CDC73 (cell division cycle 73)
- LACTB (lactamase beta)
- MMGT1 (membrane magnesium transporter 1)
- MXD1 (MAX dimerization protein 1)

Weak evidence from HITS-CLIP, PMID 23706177 (1):
- CA6 (carbonic anhydrase 6)

Weak evidence from HITS-CLIP, PMID 23824327 (10):
BACH2 CKAP4 DNAL1 MARCHF5 NHLRC2 STK40 TACO1 TCERG1 UBXN11 VPS8

Weak evidence from PAR-CLIP, PMID 20371350 (2):
FLVCR1 MAP1B

Weak evidence from PAR-CLIP, PMID 21572407 (5):
- CREBZF (CREB/ATF bZIP transcription factor)
- HIF1A (hypoxia inducible factor 1 subunit alpha)
- PNRC2 (proline rich nuclear receptor coactivator 2)
- TMEM63A (transmembrane protein 63A)
- TNFRSF21 (TNF receptor superfamily member 21)

Weak evidence from PAR-CLIP, PMID 22012620 (4):
- TMSB4X (thymosin beta 4 X-linked)
- HOXA13 (homeobox A13)
- TAF1D (TATA-box binding protein associated factor, RNA polymerase I subunit D)
- ADSS2 (adenylosuccinate synthase 2)

Weak evidence from PAR-CLIP, PMID 22100165 (2):
- SRSF11 (serine and arginine rich splicing factor 11)
- ZNF583 (zinc finger protein 583)

Weak evidence from PAR-CLIP, PMID 22291592 (1):
TMEM67

Weak evidence from PAR-CLIP, PMID 23446348 (7):
GHITM LMLN OSBPL3 RAB11B SFTPB TCF7L2 ZNF268

Weak evidence from PAR-CLIP, PMID 23592263 (3):
- ACBD3 (acyl-CoA binding domain containing 3)
- SNRNP27 (small nuclear ribonucleoprotein U4/U6.U5 subunit 27)
- ZNF317 (zinc finger protein 317)

Weak evidence from PAR-CLIP, PMID 24398324 (2):
- HSPA4L (heat shock protein family A (Hsp70) member 4 like)
- TP53INP1 (tumor protein p53 inducible nuclear protein 1)

Weak evidence from PAR-CLIP, PMID 26701625 (6):
FXR1, PPL, PGAP4, PHF1, PLCG1, MON2

Weak evidence from PAR-CLIP, PMID 27292025 (5):
- HAUS3 (HAUS augmin like complex subunit 3)
- MTX3 (metaxin 3)
- NCAPG2 (non-SMC condensin II complex subunit G2)
- OSTM1 (osteoclastogenesis associated transmembrane protein 1)
- POTED (POTE ankyrin domain family member D)
